EC 3.6.1.69: 8-oxo-(d)GTP phosphatase (BRENDA)
MetaCyc pathways: 8-oxo-(d)GTP detoxification II

Protein in Mycobacterium tuberculosis: mutT1 (P9WIY3) [Patil 2013]
Natural substrates and products in Mycobacterium tuberculosis: 8-oxo-dGTP + H2O -> 8-oxo-dGDP + phosphate [Patil 2013]; 8-oxo-GTP + H2O -> 8-oxo-GDP + phosphate [Patil 2013]; no substrates: dGTP, GTP, dATP, ATP, dCTP, CTP, 8-oxo-dATP [Patil 2013]
KM in Mycobacterium tuberculosis: 0.05 mM for 8-oxo-dGTP (pH 8.0, 37°C) [Patil 2013]
Function in Mycobacterium tuberculosis: physiological function (MutT1 converts 8-oxo-dGTP to 8-oxo-dGDP, and 8-oxo-GTP to 8-oxo-GDP. Rv1700 then converts them to the corresponding nucleoside monophosphates. An Escherichia coli strain expressing both MutT1 and Rv100 is rescued during treatment with 2 mM H2O2) [Patil 2013]
Cloning in Mycobacterium tuberculosis: expression in Escherichia coli [Patil 2013]
Purification in Mycobacterium tuberculosis: recombinant protein [Patil 2013]
Names used in Mycobacterium tuberculosis: mutT1 [Patil 2013]

Protein in Mycolicibacterium smegmatis: mutT1 (A0QUZ2) [Arif 2017]
Substrates and products in Mycolicibacterium smegmatis: 8-oxo-dGTP + H2O -> 8-oxo-dGDP + phosphate [Arif 2017]; 8-oxo-GTP + H2O -> 8-oxo-GDP + phosphate [Arif 2017]; under high concentrations and over long periods, the full-length enzyme as well as domain 1 catalyses the hydrolysis of the nucleoside triphosphates to the respective nucleoside monophosphates and pyrophosphate. No substrates: GTP, dGTP [Arif 2017]
Metals and ions in Mycolicibacterium smegmatis: Mg2+ (required) [Arif 2017]
Function in Mycolicibacterium smegmatis: physiological function (enzyme is made up of a Nudix domain (domain1) and a histidine phosphatase domain (domain 2). Domain 1 alone hydrolyses nucleoside triphosphates less efficiently) [Arif 2017]
Crystal structure in Mycolicibacterium smegmatis: structures of the apoenzyme and of ligand-bound enzyme in the presence of 8-oxo-GTP or 8-oxo-dGTP. The molecules arrange themselves in a head-to-tail fashion in which domain 1 is brought into contact with domain 2 of a neighbouring molecule. The binding site for NTP (site A) is almost exclusively made up of residues from domain 1, while those for NDP (site B) and NMP (site C) are at the interface between domain 1 and neighbour domain 2 [Arif 2017]
Names used in Mycolicibacterium smegmatis: MSMEG_2390 [Arif 2017]

Protein in Mycolicibacterium smegmatis ATCC 700084: mutT1 (A0QUZ2) [Arif 2017]
Substrates and products in Mycolicibacterium smegmatis ATCC 700084: 8-oxo-dGTP + H2O -> 8-oxo-dGDP + phosphate [Arif 2017]; 8-oxo-GTP + H2O -> 8-oxo-GDP + phosphate [Arif 2017]; under high concentrations and over long periods, the full-length enzyme as well as domain 1 catalyses the hydrolysis of the nucleoside triphosphates to the respective nucleoside monophosphates and pyrophosphate. No substrates: GTP, dGTP [Arif 2017]

Protein in Mycobacterium tuberculosis H37Rv: mutT1 (P9WIY3) [Patil 2013]
Natural substrates and products in Mycobacterium tuberculosis H37Rv: 8-oxo-dGTP + H2O -> 8-oxo-dGDP + phosphate [Patil 2013]; 8-oxo-GTP + H2O -> 8-oxo-GDP + phosphate [Patil 2013]; no substrates: dGTP, GTP, dATP, ATP, dCTP, CTP, 8-oxo-dATP [Patil 2013]

References:
[Arif 2017] Arif, S.; Patil, A.; Varshney, U.; Vijayan, M. Biochemical and structural studies of Mycobacterium smegmatis MutT1, a sanitization enzyme with unusual modes of association (2017), Acta Crystallogr. Sect. D, 73, 349-364 .
[Patil 2013] Patil, A.G.; Sang, P.B.; Govindan, A.; Varshney, U. Mycobacterium tuberculosis MutT1 (Rv2985) and ADPRase (Rv1700) proteins constitute a two-stage mechanism of 8-oxo-dGTP and 8-oxo-GTP detoxification and adenosine to cytidine mutation avoidance (2013), J. Biol. Chem., 288, 11252-11262 .